RPF1 (SGD:S000001130)
Organism: Saccharomyces cerevisiae S288C
Type: Gene Ontology causal activity model

Annotated activities:
- RPF1 acts in maturation of 5.8S rRNA from tricistronic rRNA transcript (SSU-rRNA, 5.8S rRNA, LSU-rRNA) [PMID 11864606]
- RPF1 acts in maturation of LSU-rRNA from tricistronic rRNA transcript (SSU-rRNA, 5.8S rRNA, LSU-rRNA) [PMID 11864606]
- RPF1 acts in ribosomal large subunit export from nucleus [PMID 16581791]
- RPF1 has rRNA primary transcript binding [PMID 11864606]
Other statements:
- RPF1 (located in nucleolus) [PMID 11864606]
- RPF1 (part of preribosome, large subunit precursor) [PMID 17443350]